BioModels BIOMD0000000313: Raia2010 - IL13 Signalling MedB1

Organism: Homo sapiens
Publication: PMID 21127196
Annotated as: KEGG hsa04630, Reactome REACT_22232, GO:0046425

This is the model of IL13 induced signalling in MedB-1 cell described in the article:
Dynamic Mathematical Modeling of IL13-Induced Signaling in Hodgkin and Primary Mediastinal B-Cell Lymphoma Allows Prediction of Therapeutic Targets.
Raia V, Schilling M, Böhm M, Hahn B, Kowarsch A, Raue A, Sticht C, Bohl S, Saile M, Möller P, Gretz N, Timmer J, Theis F, Lehmann WD, Lichter P and Klingmüller U. Cancer Res. 2011 Feb 1;71(3):693-704. PubmedID:21127196; DOI:10.1158/0008-5472.CAN-10-2987
Abstract:
Primary mediastinal B-cell lymphoma (PMBL) and classical Hodgkin lymphoma (cHL) share a frequent constitutive activation of JAK (Janus kinase)/STAT signaling pathway. Because of complex, nonlinear relations within the pathway, key dynamic properties remained to be identified to predict possible strategies for intervention. We report the development of dynamic pathway models based on quantitative data collected on signaling components of JAK/STAT pathway in two lymphoma-derived cell lines, MedB-1 and L1236, representative of PMBL and cHL, respectively. We show that the amounts of STAT5 and STAT6 are higher whereas those of SHP1 are lower in the two lymphoma cell lines than in normal B cells. Distinctively, L1236 cells harbor more JAK2 and less SHP1 molecules per cell than MedB-1 or control cells. In both lymphoma cell lines, we observe interleukin-13 (IL13)-induced activation of IL4 receptor α, JAK2, and STAT5, but not of STAT6. Genome-wide, 11 early and 16 sustained genes are upregulated by IL13 in both lymphoma cell lines. Specifically, the known STAT-inducible negative regulators CISH and SOCS3 are upregulated within 2 hours in MedB-1 but not in L1236 cells. On the basis of this detailed quantitative information, we established two mathematical models, MedB-1 and L1236 model, able to describe the respective experimental data. Most of the model parameters are identifiable and therefore the models are predictive. Sensitivity analysis of the model identifies six possible therapeutic targets able to reduce gene expression levels in L1236 cells and three in MedB-1. We experimentally confirm reduction in target gene expression in response to inhibition of STAT5 phosphorylation, thereby validating one of the predicted targets.
All concentrations in the model, apart from IL13, are in molecules/cell. IL13 is given in ng/ml. As the cell volume is not explicitely given in the article, it is just approximately derived from the MW of IL13 () and the conversion factor 2.265 molecules IL13/cell = 1 ng/ml to be around 60 fl.
SBML model exported from PottersWheel on 2010-08-10 12:14:57.
Inline follows the original matlab code:
% PottersWheel model definition file
function m = Raia2010_IL13_MedB1()
m = pwGetEmptyModel();
%% Meta information
m.ID = 'Raia2010_IL13_MedB1'; m.name = 'Raia2010_IL13_MedB1'; m.description = ''; m.authors = {'Raia et al'}; m.dates = {'2010'}; m.type = 'PW-2-0-47';
%% X: Dynamic variables % m = pwAddX(m, ID, startValue, type, minValue, maxValue, unit, compartment, name, description, typeOfStartValue)
m = pwAddX(m, 'Rec' , 1.3, 'fix' , 1e-006, 10000, 'molecules/cell (x 1000)', 'cell', [] , [] , [] , [] , 'protein.generic'); m = pwAddX(m, 'Rec_i' , 113.193916718733, 'global', 0.001, 10000, 'molecules/cell (x 1000)', 'cell', [] , [] , [] , [] , 'protein.generic'); m = pwAddX(m, 'IL13_Rec' , 0, 'fix' , 1e-006, 10000, 'molecules/cell (x 1000)', 'cell', [] , [] , [] , [] , 'protein.generic'); m = pwAddX(m, 'p_IL13_Rec' , 0, 'fix' , 1e-006, 10000, 'molecules/cell (x 1000)', 'cell', [] , [] , [] , [] , 'protein.generic'); m = pwAddX(m, 'p_IL13_Rec_i', 0, 'fix' , 1e-006, 10000, 'molecules/cell (x 1000)', 'cell', [] , [] , [] , [] , 'protein.generic'); m = pwAddX(m, 'JAK2' , 2.8, 'fix' , 1e-006, 10000, 'molecules/cell (x 1000)', 'cell', [] , [] , [] , [] , 'protein.generic'); m = pwAddX(m, 'pJAK2' , 0, 'fix' , 1e-006, 10000, 'molecules/cell (x 1000)', 'cell', [] , [] , [] , [] , 'protein.generic'); m = pwAddX(m, 'SHP1' , 91, 'fix' , 1e-006, 10000, 'molecules/cell (x 1000)', 'cell', [] , [] , [] , [] , 'protein.generic'); m = pwAddX(m, 'STAT5' , 165, 'fix' , 1e-006, 10000, 'molecules/cell (x 1000)', 'cell', [] , [] , [] , [] , 'protein.generic'); m = pwAddX(m, 'pSTAT5' , 0, 'fix' , 1e-006, 10000, 'molecules/cell (x 1000)', 'cell', [] , [] , [] , [] , 'protein.generic'); m = pwAddX(m, 'SOCS3mRNA' , 0, 'fix' , 1e-006, 10000, 'molecules/cell (x 1000)', 'cell', [] , [] , [] , [] , 'protein.generic'); m = pwAddX(m, 'DecoyR' , 0.34, 'fix' , 1e-006, 10000, 'molecules/cell (x 1000)', 'cell', [] , [] , [] , [] , 'protein.generic'); m = pwAddX(m, 'IL13_DecoyR' , 0, 'fix' , 1e-006, 10000, 'molecules/cell (x 1000)', 'cell', [] , [] , [] , [] , 'protein.generic'); m = pwAddX(m, 'SOCS3' , 0, 'fix' , 1e-006, 10000, 'molecules/cell (x 1000)', 'cell', [] , [] , [] , [] , 'protein.generic'); m = pwAddX(m, 'CD274mRNA' , 0, 'fix' , 1e-006, 10000, 'molecules/cell (x 1000)', 'cell', [] , [] , [] , [] , 'protein.generic');
%% R: Reactions % m = pwAddR(m, reactants, products, modifiers, type, options, rateSignature, parameters, description, ID, name, fast, compartments, parameterTrunks, designerPropsR, stoichiometry, reversible)
m = pwAddR(m, {'Rec' }, {'IL13_Rec' }, {'IL13stimulation' }, 'C' , [] , 'k1 * m1 * r1 * 2.265' , {'Kon_IL13Rec' }); m = pwAddR(m, {'Rec' }, {'Rec_i' }, { }, 'MA', [] , [] , {'Rec_intern' }); m = pwAddR(m, {'Rec_i' }, {'Rec' }, { }, 'MA', [] , [] , {'Rec_recycle' }); m = pwAddR(m, {'IL13_Rec' }, {'p_IL13_Rec' }, {'pJAK2' }, 'E' , [] , [] , {'Rec_phosphorylation' }); m = pwAddR(m, {'JAK2' }, {'pJAK2' }, {'IL13_Rec','SOCS3' }, 'C' , [] , 'k1 * m1 * r1 / (1 + k2 * m2)', {'JAK2_phosphorylation','JAK2_p_inhibition'}); m = pwAddR(m, {'JAK2' }, {'pJAK2' }, {'p_IL13_Rec','SOCS3'}, 'C' , [] , 'k1 * m1 * r1 / (1 + k2 * m2)', {'JAK2_phosphorylation','JAK2_p_inhibition'}); m = pwAddR(m, {'p_IL13_Rec' }, {'p_IL13_Rec_i'}, { }, 'MA', [] , [] , {'pRec_intern' }); m = pwAddR(m, {'p_IL13_Rec_i'}, { }, { }, 'MA', [] , [] , {'pRec_degradation' }); m = pwAddR(m, {'pJAK2' }, {'JAK2' }, {'SHP1' }, 'E' , [] , [] , {'pJAK2_dephosphorylation' }); m = pwAddR(m, {'STAT5' }, {'pSTAT5' }, {'pJAK2' }, 'E' , [] , [] , {'STAT5_phosphorylation' }); m = pwAddR(m, {'pSTAT5' }, {'STAT5' }, {'SHP1' }, 'E' , [] , [] , {'pSTAT5_dephosphorylation' }); m = pwAddR(m, {'DecoyR' }, {'IL13_DecoyR' }, {'IL13stimulation' }, 'C' , [] , 'k1 * m1 * r1 * 2.265' , {'DecoyR_binding' }); m = pwAddR(m, { }, {'SOCS3mRNA' }, {'pSTAT5' }, 'C' , [] , 'm1*k1' , {'SOCS3mRNA_production' }); m = pwAddR(m, { }, {'SOCS3' }, {'SOCS3mRNA' }, 'C' , [] , 'm1*k1/(k2+m1)' , {'SOCS3_translation','SOCS3_accumulation' }); m = pwAddR(m, {'SOCS3' }, { }, { }, 'MA', [] , [] , {'SOCS3_degradation' }); m = pwAddR(m, { }, {'CD274mRNA' }, {'pSTAT5' }, 'C' , [] , 'm1*k1' , {'CD274mRNA_production' });
%% C: Compartments % m = pwAddC(m, ID, size, outside, spatialDimensions, name, unit, constant)
m = pwAddC(m, 'cell', 1);
%% K: Dynamical parameters % m = pwAddK(m, ID, value, type, minValue, maxValue, unit, name, description)
m = pwAddK(m, 'Kon_IL13Rec' , 0.00341992477561527 , 'global', 1e-009, 1000); m = pwAddK(m, 'Rec_phosphorylation' , 999.630699390459 , 'global', 1e-009, 1000); m = pwAddK(m, 'pRec_intern' , 0.152540135862128 , 'global', 1e-009, 1000); m = pwAddK(m, 'pRec_degradation' , 0.17292753960894 , 'global', 1e-009, 1000); m = pwAddK(m, 'Rec_intern' , 0.103345784175639 , 'global', 1e-009, 1000); m = pwAddK(m, 'Rec_recycle' , 0.00135598001330518 , 'global', 1e-009, 1000); m = pwAddK(m, 'JAK2_phosphorylation' , 0.157057142470047 , 'global', 1e-009, 1000); m = pwAddK(m, 'pJAK2_dephosphorylation' , 0.000621906059346898 , 'global', 1e-009, 1000); m = pwAddK(m, 'STAT5_phosphorylation' , 0.0382596267705733 , 'global', 1e-009, 1000); m = pwAddK(m, 'pSTAT5_dephosphorylation', 0.000343391620492938 , 'global', 1e-009, 1000); m = pwAddK(m, 'SOCS3mRNA_production' , 0.00215826062955433 , 'global', 1e-009, 1000); m = pwAddK(m, 'DecoyR_binding' , 0.000124391087466499 , 'global', 1e-009, 1000); m = pwAddK(m, 'JAK2_p_inhibition' , 0.0168267797836881 , 'global', 1e-009, 1000); m = pwAddK(m, 'SOCS3_translation' , 11.9086462945188 , 'global', 1e-009, 1000); m = pwAddK(m, 'SOCS3_accumulation' , 3.70803336415341 , 'global', 1 , 1000); m = pwAddK(m, 'SOCS3_degradation' , 0.0429185935645562 , 'global', 1e-009, 1000); m = pwAddK(m, 'CD274mRNA_production' , 8.21752278733562e-005, 'global', 1e-009, 1000);
%% U: Driving input % m = pwAddU(m, ID, uType, uTimes, uValues, compartment, name, description, u2Values, alternativeIDs, designerProps)
m = pwAddU(m, 'IL13stimulation', 'steps', [-100 0] , [0 1] , [], [], [], [], {}, [], 'protein.generic');
%% Default sampling time points m.t = 0:1:120;
%% Y: Observables % m = pwAddY(m, rhs, ID, scalingParameter, errorModel, noiseType, unit, name, description, alternativeIDs, designerProps)
m = pwAddY(m, 'Rec + IL13_Rec + p_IL13_Rec' , 'RecSurf_obs' , 'scale_RecSurf' , '0.10 * y + 0.1 * max(y)'); m = pwAddY(

Compartments: cell (size 1) GO:0005623, BTO:0001518

Species
- Rec: initial 1.3; GO:0016516; UniProt P29597 TYK2; UniProt P24394 IL4R; UniProt P78552 IL13RA1; GO:0019973
- Rec_i: initial 113.194; UniProt P29597 TYK2; GO:0016516; UniProt P78552 IL13RA1; GO:0031623; UniProt P24394 IL4R
- IL13_Rec: initial 0; UniProt P35225 IL13; UniProt P78552 IL13RA1; UniProt P24394 IL4R; UniProt P29597 TYK2; GO:0016516
- p_IL13_Rec: initial 0; UniProt P35225 IL13; UniProt P24394 IL4R; UniProt P78552 IL13RA1; KEGG C00562; UniProt P29597 TYK2; GO:0016516
- p_IL13_Rec_i: initial 0; UniProt P35225 IL13; UniProt P29597 TYK2; GO:0016516; UniProt P24394 IL4R; UniProt P78552 IL13RA1; GO:0031623
- JAK2: initial 2.8; UniProt O60674 JAK2
- pJAK2: initial 0; UniProt O60674 JAK2; KEGG C00562
- SHP1: initial 91; UniProt P29350 PTPN6
- STAT5: initial 165; UniProt P42229 STAT5A; UniProt P51692 STAT5B
- pSTAT5: initial 0; UniProt P51692 STAT5B; UniProt P42229 STAT5A; KEGG C00562
- SOCS3mRNA: initial 0; CHEBI:33699; KEGG C00046; UniProt O14543 SOCS3
- DecoyR: initial 0.34; UniProt Q14627 IL13RA2
- IL13_DecoyR: initial 0; UniProt P35225 IL13; UniProt Q14627 IL13RA2
- SOCS3: initial 0; UniProt O14543 SOCS3
- CD274mRNA: initial 0; CHEBI:33699; KEGG C00046; UniProt P20963 CD247
- IL13: fixed; UniProt P35225 IL13; GO:0005144

Reactions
1. reaction_1 (non-covalent binding): Rec => IL13_Rec
   essential activator: IL13
   rate = Kon_IL13Rec * IL13 * Rec * cell
2. reaction_2 (transport): Rec => Rec_i
   rate = Rec_intern * Rec * cell
3. reaction_3 (transport): Rec_i => Rec
   rate = Rec_recycle * Rec_i * cell
4. reaction_4 (phosphorylation): IL13_Rec => p_IL13_Rec
   modifier: pJAK2 (raises the rate)
   rate = Rec_phosphorylation * IL13_Rec * pJAK2 * cell
5. reaction_5 (phosphorylation): JAK2 => pJAK2
   modifiers: IL13_Rec (raises the rate), SOCS3 (lowers the rate)
   rate = JAK2_phosphorylation * IL13_Rec * JAK2 / (1 + JAK2_p_inhibition * SOCS3) * cell
6. reaction_6 (phosphorylation): JAK2 => pJAK2
   modifiers: p_IL13_Rec (raises the rate), SOCS3 (lowers the rate)
   rate = JAK2_phosphorylation * p_IL13_Rec * JAK2 / (1 + JAK2_p_inhibition * SOCS3) * cell
7. reaction_7 (transport): p_IL13_Rec => p_IL13_Rec_i
   rate = pRec_intern * p_IL13_Rec * cell
8. reaction_8 (degradation): p_IL13_Rec_i => (nothing)
   rate = pRec_degradation * p_IL13_Rec_i * cell
9. reaction_9 (dephosphorylation): pJAK2 => JAK2
   modifier: SHP1 (raises the rate)
   rate = pJAK2_dephosphorylation * pJAK2 * SHP1 * cell
10. reaction_10 (phosphorylation): STAT5 => pSTAT5
   modifier: pJAK2 (raises the rate)
   rate = STAT5_phosphorylation * STAT5 * pJAK2 * cell
11. reaction_11 (dephosphorylation): pSTAT5 => STAT5
   modifier: SHP1 (raises the rate)
   rate = pSTAT5_dephosphorylation * pSTAT5 * SHP1 * cell
12. reaction_12 (non-covalent binding): DecoyR => IL13_DecoyR
   modifier: IL13 (raises the rate)
   rate = DecoyR_binding * IL13 * DecoyR * cell
13. reaction_13 (transcription): (nothing) => SOCS3mRNA
   modifier: pSTAT5 (raises the rate)
   rate = pSTAT5 * SOCS3mRNA_production * cell
14. reaction_14 (conformational transition): (nothing) => SOCS3
   modifier: SOCS3mRNA (raises the rate)
   rate = SOCS3mRNA * SOCS3_translation / (SOCS3_accumulation + SOCS3mRNA) * cell
15. reaction_15 (degradation): SOCS3 => (nothing)
   rate = SOCS3_degradation * SOCS3 * cell
16. reaction_16 (transcription): (nothing) => CD274mRNA
   modifier: pSTAT5 (raises the rate)
   rate = pSTAT5 * CD274mRNA_production * cell

Rules and equations
- IL13 = 2.265 * IL13stimulation

Parameters
IL13stimulation = 1 ng per ml; Kon_IL13Rec = 0.00341992; Rec_phosphorylation = 999.631; pRec_intern = 0.15254; pRec_degradation = 0.172928; Rec_intern = 0.103346; Rec_recycle = 0.00135598; JAK2_phosphorylation = 0.157057; pJAK2_dephosphorylation = 0.000621906; STAT5_phosphorylation = 0.0382596; pSTAT5_dephosphorylation = 0.000343392; SOCS3mRNA_production = 0.00215826
DecoyR_binding = 0.000124391; JAK2_p_inhibition = 0.0168268; SOCS3_translation = 11.9086; SOCS3_accumulation = 3.70803; SOCS3_degradation = 0.0429186; CD274mRNA_production = 8.21752e-05